Protein: Thrb (thyroid hormone receptor beta)
Species: Mus musculus
Database: PhosphoSitePlus regulatory sites
Protein type: DNA-binding; Nuclear receptor
UniProt: P37242

Modified sites with a known effect (2):
- S101 phosphorylation: KPFPQVQsPPHSQKK | function: molecular association, regulation | process: transcription, inhibited | protein binding: RXRA (induced); TR-beta1 iso2 (disrupted) | PMID 34544870
- K146 sumoylation: LHPSYSCkYEGKCII | domain zf-C4 | function: molecular association, regulation; intracellular localization | process: transcription, altered | note: recruitment of transcription factors;  thyroid hormone content;  normal TSH feedback regulation and TH synthesis | PMID 34237030
